Branched-chain Amino Acids: Catabolism in Skeletal Muscle and Implications for Muscle and Whole-body Metabolism
Branched-chain Amino Acids: Catabolism in Skeletal Muscle and Implications for Muscle and Whole-body Metabolism. Gagandeep Mann, et al. Front Physiol. 2021;12:702826. PMC8329528, F1

Schematic representation of mTORC1 signaling pathway. Stimulation by insulin ultimately leads to the activation of the PI3K pathway and PIP3 synthesis. PIP3 activates PDK1, which can then phosphorylate AKT. Activated AKT phosphorylates and inactivates the TSC2/1 complex, allowing RHEB to remain GTP loaded to activate mTORC1. Activated mTORC1 activates translation machinery and protein synthesis by phosphorylating two main downstream targets, S6K1 and 4E-BP1. mTORC1 also inhibits autophagy by phosphorylating the ULK1/ATG13 complex. mTORC1 can also be activated through AA or BCAA stimulation of the sestrins/gator/RAG/ragulator pathway. Leucine, the most commonly studied BCAA, inhibits sestrin-2 leading to eventual GTP loading and RHEB activation of mTORC1. Re-drawn and modified from and . 4E-BP1, eukaryotic mRNA translation initiation factor 4E-binding protein 1; AA, amino acids; ATG13, autophagy-related protein 13; BCAA, branched-chain amino acids; eIF4E, eukaryotic mRNA translation initiation factor 4E; IRS1, insulin receptor substrate 1; mTORC1, mammalian/mechanistic target of rapamycin complex1; PDK1, 3-phosphoinositide-dependent protein kinase-1; PI3K, phosphatidylinositol-3 kinase; PIP2, phosphatidylinositol (4,5)-bisphosphate; PIP3, phosphatidylinositol (3,4,5)-trisphosphate; PTEN, phosphatase and tensin homolog; RHEB, Ras homolog enriched in brain; S6K1, ribosomal protein S6 kinase; S6, ribosomal protein S6; SLC38A9, solute carrier family 38 member 9; TSC1/2, Tuberous sclerosis proteins 1 and 2; ULK-1 unc-51 like autophagy activating kinase.

Automatic matches of the figure's words to Homo sapiens gene names (unchecked): IRS1, ATG13, ULK1, PTEN, PDK1, TSC2, TSC1, RHEB, SLC38A9
